Riboflavin biosynthesis in Bordetella parapertussis (strain 12822 / ATCC BAA-587 / NCTC 13253)

Class: Cofactor biosynthesis

Sub-pathway: 2-hydroxy-3-oxobutyl phosphate from D-ribulose 5-phosphate
Step 1 of 1: 3,4-dihydroxy-2-butanone 4-phosphate synthase, gene ribB (BPP4385), UniProt Q7W2M1, EC 4.1.99.12
  D-ribulose 5-phosphate = (2S)-2-hydroxy-3-oxobutyl phosphate + formate + H(+) [RHEA:18457]
  Cofactors: Mg(2+), Mn(2+)
  Function: Catalyzes the conversion of D-ribulose 5-phosphate to formate and 3,4-dihydroxy-2-butanone 4-phosphate.
  Evidence for the pathway: by sequence model

Sub-pathway: riboflavin from 2-hydroxy-3-oxobutyl phosphate and 5-amino-6-(D-ribitylamino)uracil
Step 1 of 2: 6,7-dimethyl-8-ribityllumazine synthase, gene ribH (BPP0858), UniProt Q7W143, EC 2.5.1.78
  (2S)-2-hydroxy-3-oxobutyl phosphate + 5-amino-6-(D-ribitylamino)uracil = 6,7-dimethyl-8-(1-D-ribityl)lumazine + phosphate + 2 H2O + H(+) [RHEA:26152]
  Evidence for the pathway: by sequence model
